Pathway figure: Hypothetical pathway analysis depicts mitochondrial dysfunction
Paper: Integrative “Omic” Analysis of Experimental Bacteremia Identifies a Metabolic Signature That Distinguishes Human Sepsis from Systemic Inflammatory Response Syndromes. Raymond J. Langley, et al. Am J Respir Crit Care Med. 2014 Aug 15;190(4):445-455. PMC4214130, F5
Candidate Homo sapiens genes, from OCR of the figure and alias matching: PDP2, PDK2, IL1B

Caption: Hypothetical pathway analysis depicts mitochondrial dysfunction. Gene-by-metabolite associations highlight problems with tricarboxylic acid (TCA) cycle regulation, β-oxidation, branched-chain amino acid (BCAA) degradation, and peroxisomal activation likely leading to increased production of various acyl-carnitines, a strong predictive signature of poor sepsis outcomes. This mitochondrial dysregulation is likely mediated by peroxisomal proliferator-activated receptor-γ family transcription factors and/or novel zinc finger proteins. Problems with lipid metabolism are manifest in the strong association of kynurenine family metabolites and peroxisomal deactivation. Perhaps most interesting is the association of succinate with inflammatory gene IL-1β, suggesting a potential link to mitochondrial dysfunction and initiation of the inflammatory response. Nicotinamide adenine dinucleotide (NAD+); key TCA cycle rate-limiting enzymes pyruvate dehydrogenase phosphatase 2 (PDP2) and pyruvate dehydrogenase kinase 2 (PDK2) were down-regulated in high-dose challenges and nonsurvivors.
